# RNF125 (ring finger protein 125)

Organism: Homo sapiens
Source: UbiBrowser, known E3 ligase substrates

E3 family: RING

Substrates (11):
- CD274 (CD274 molecule): Mechanistically, RNF125 promoted K48-linked polyubiquitination of PD-L1 and mediated its degradation.; PMID 35965501
- IFIH1 (interferon induced with helicase C domain 1): Further, RNF125 conjugates ubiquitin to MDA5, a family protein of RIG-I as well as IPS-1, which is also a downstream protein of RIG-I signaling that results in suppressing the functions of these proteins; PMID 17460044
- IL36R (interleukin 36 receptor): Mutations of Lys568 and Lys569 in the C-terminal tail of IL-1Rrp2 decrease ubiquitination by RNF125 and increase the steady-state levels of IL-1Rrp2; PMID 29176319
- JAK1 (Janus kinase 1): PMID 22199232
- MAVS (mitochondrial antiviral signaling protein): PMID 22199232
- NLRP3 (NLR family pyrin domain containing 3): We also identify RNF125 as an additional E3 ubiquitin ligase that initiates K63-linked ubiquitination of the NLRP3 LRR domain; PMID 31999304
- PHGDH (phosphoglycerate dehydrogenase): This modification attracts the E3 ubiquitin ligase RNF125, which facilitates the addition of K63-linked ubiquitin chains to PHGDH-K364R.; PMID 39207107
- RIGI (RNA sensor RIG-I): By analyzing this regulatory circuit, we found that UbcH8 and ISG15 are functional regulators of RNF125 E3 ligase activity, which regulates the level of ubiquitin and ISG15 conjugation of RIG-I; PMID 17719635
- RNF125 (ring finger protein 125): PMID 17990982
- TP53 (tumor protein p53): PMID 22199232
- TRIM14 (tripartite motif containing 14): In addition to K48-linked ubiquitination, RNF125 also conjugates K63-linked ubiquitination on TRIM14 (Supplemental Fig. 3).; PMID 28476934
